Structural and Drug Targeting Insights on Mutant p53
Structural and Drug Targeting Insights on Mutant p53. Ana Sara Gomes, et al. Cancers (Basel). 2021 Jul;13(13):3344. PMC8268744, F1

p53 signaling pathway. In unstressed conditions, p53 has a short half-life, being normally kept at low levels by MDM2, an E3 ubiquitin ligase that is itself a transcriptional target of p53, inhibiting p53 transcriptional activity and targeting it for proteasomal degradation via polyubiquitination (Ub). p53 is activated by stress stimuli, such as DNA damage, which activate the upstream kinases ataxia telangiectasia mutated (ATM) and ataxia telangiectasia and Rad3-related protein (ATR), leading to p53 phosphorylation by checkpoint kinase (CHK)1 and CHK2. Other cellular stresses include hypoxia, nutrient deprivation, or oncogene activation, which dislocate p53 from the regulation of inhibitors (e.g., MDM2) through post-translational modifications (PTM), like phosphorylation (P) and acetylation (Ac), inducing stabilization, rapid accumulation, and activation of p53. Molecular chaperones, including Heat Shock Proteins (HSPs), through transient cyclic bind-unwind-release reactions, assist p53 to adopt its proper tertiary and quaternary structure and carry out its tumor suppressor activities. Depending on the stimulus, cell context, or PTM pattern, active p53 transcriptionally regulates the expression of several target genes involved in the control of major cellular processes, including cell cycle, apoptosis, DNA repair, autophagy, senescence, metabolism, metastasis, and angiogenesis. p53 also plays transcription-independent mitochondrial roles, as it can directly bind to BAX/BAK, resulting in their activation and initiation of apoptosis; p53 can also bind to BCL-2/BCL-xL, inhibiting their anti-apoptotic functions, through the disruption of inhibitory complexes between BCL-xL/BCL-2 with BAK/BAX, which results in mitochondrial outer membrane permeabilization (MOMP), cytochrome c (cyt c) release, and subsequent apoptosis.

Possible Homo sapiens genes, matched automatically to the figure's text: ATR, ATM, BAX, BCL2, BCL2L1, BIRC5, APAF1, FAS, GADD45A, CDKN1A, SFN, CDK1, CCNB1, CDC25C, MDM2, PML, SERPINE1, FANCC, MSH2, DDB2, XPC, TIGAR, GLS2, SLC2A1, SLC2A4, GPX1, SCO2, PFKFB3, AIFM1, MIR34A, DDR1, CXCR4, VEGFA, ATG7, BECN1, DRAM1
